(Glc)5
KEGG glycan G07767

[Properties]
Mass: 828.7
Composition: (Glc)5

[Cross-references]
CCSD
GlyTouCan: G92582GA
JCGGDB: JCGG-STR028701
